flavanone
Rattus norvegicus, Comparative Toxicogenomics Database, MeSH C028610

Flavanone binds to protein:
- Afp (PMID 23013281)
- Ar (PMID 14565775)
